Allopregnane-3alpha,20alpha-diol (cpd18025) in ModelSEED biochemistry

formula C21H36O2, charge 0; SMILES C[C@H](O)[C@H]1CC[C@H]2[C@@H]3CC[C@H]4C[C@H](O)CC[C@]4(C)[C@H]3CC[C@]12C; InChIKey YWYQTGBBEZQBGO-CGVINKDUSA-N

Synonyms: 5alpha-Pregnane-3alpha,20alpha-diol

KEGG C18042

Formed in:
- NADPH + H+ + Allopregnan-20alpha-ol-3-one <=> NADP + Allopregnane-3alpha,20alpha-diol (rxn14375, EC 1.1.1.213)
Consumed in:
- NADP + Allopregnane-3alpha,20alpha-diol <=> NADPH + H+ + 3-alpha-OH DHP (rxn14179, EC 1.1.1.149)